Reaction: H+ + NADPH + O2 + Deltamethrin <-> H2O + NADP+ + Hydroxydeltamethrin (SABIO-RK)

Homo sapiens: unspecific monooxygenase (EC 1.14.14.1).
  Deltamethrin + NADPH + H+ + O2 => H2O + NADP+ + Hydroxydeltamethrin; rate law Michaelis-Menten; pH 7.4, 37 °C; kcat/Km(Deltamethrin) 2.667e+04 ± 1667 M^-1 s^-1, kcat 0.7117 ± 0.2767 s^-1, concentration(Deltamethrin) 5e-07 to 2.5e-05 M, kcat/Km(Deltamethrin) 7e+04 M^-1 s^-1, Km(Deltamethrin) 1.02e-05 ± 9.5e-06 M, concentration(NADPH) 0.00134 M, concentration(unknown compound) 1e-08 M
  NADPH + O2 + Deltamethrin + H+ => NADP+ + Hydroxydeltamethrin + H2O; rate law Michaelis-Menten; pH 7.4, 37 °C; kcat/Km(Deltamethrin) 1.133e+05 M^-1 s^-1, kcat 1.027 ± 0.295 s^-1, Km(Deltamethrin) 9e-06 ± 5.6e-06 M, concentration(unknown compound) 1e-08 M, kcat/Km(Deltamethrin) 3.667e+04 ± 8333 M^-1 s^-1, concentration(NADPH) 0.00134 M, concentration(Deltamethrin) 5e-07 to 2.5e-05 M
Rattus norvegicus: unspecific monooxygenase (EC 1.14.14.1).
  Deltamethrin + O2 + NADPH + H+ => NADP+ + H2O + Hydroxydeltamethrin; rate law Michaelis-Menten; pH 7.4, 37 °C; kcat 2.5 ± 0.61 s^-1, concentration(NADPH) 0.00134 M, kcat/Km(Deltamethrin) 5.667e+04 ± 5000 M^-1 s^-1, Km(Deltamethrin) 2.16e-05 ± 9.4e-06 M, concentration(unknown compound) 1e-08 M, concentration(Deltamethrin) 5e-07 to 2.5e-05 M, kcat/Km(Deltamethrin) 1.15e+05 M^-1 s^-1
  Deltamethrin + O2 + NADPH + H+ => H2O + Hydroxydeltamethrin + NADP+; rate law Michaelis-Menten; pH 7.4, 37 °C; concentration(unknown compound) 1e-08 M, kcat 3.43 ± 1.793 s^-1, concentration(NADPH) 0.00134 M, concentration(Deltamethrin) 5e-07 to 2.5e-05 M, kcat/Km(Deltamethrin) 1.083e+05 M^-1 s^-1, kcat/Km(Deltamethrin) 8.667e+04 ± 1.167e+04 M^-1 s^-1, Km(Deltamethrin) 3.19e-05 ± 2.57e-05 M
  O2 + H+ + Deltamethrin + NADPH => Hydroxydeltamethrin + NADP+ + H2O; rate law Michaelis-Menten; pH 7.4, 37 °C; kcat/Km(Deltamethrin) 3.5e+04 ± 3333 M^-1 s^-1, Km(Deltamethrin) 6.4e-06 ± 3.8e-06 M, kcat/Km(Deltamethrin) 6.667e+04 M^-1 s^-1, concentration(NADPH) 0.00134 M, concentration(Deltamethrin) 5e-07 to 2.5e-05 M, concentration(unknown compound) 1e-08 M, kcat 0.4317 ± 0.09667 s^-1